HDAC11
Organism: Homo sapiens
Identifier: Q96DB2
Protein name: Histone deacetylase 11

Regulation collected from pathway and interaction resources:
1. HIF1A (Hypoxia-inducible factor 1-alpha) regulates transcription of HDAC11 [HTRIdb; PMID 19828020]
2. hsa-miR-145 targets the mRNA of HDAC11 [miRTarBase; PMID 23980205]
3. Small molecules without a cited paper, each acts on HDAC11: 30323, 5311, 5352062, 6918638, 6918837 [CancerDrugsDB]
4. Binding partners, no direction known: CDKN1A [HPRD, SPIKE; PMID 16169070]; HDAC6 [HPRD, SPIKE, Wang; PMID 11948178, 16189514]; NELFCD [HPRD, SPIKE; PMID 16169070]; PHYHIP [HPRD, SPIKE; PMID 16169070]

Intercellular roles and location: intracellular, receptor